# cathepsin E
KEGG ortholog K01382
Symbol: CTSE
EC: 3.4.23.34

Pathways
- Lysosome (map04142)

Functional classification
- KEGG Orthology (KO) > Brite Hierarchies > Protein families: metabolism > Peptidases and inhibitors
- Enzymes > 3. Hydrolases > 3.4  Acting on peptide bonds (peptidases) > 3.4.23  Aspartic endopeptidases > 3.4.23.34  cathepsin E
- Peptidases and inhibitors > Aspartic peptidases > Family A1: pepsin family

Genes in model organisms
- Homo sapiens (human): CTSE
- Mus musculus (house mouse): Ctse
- Rattus norvegicus (rat): Ctse
- Danio rerio (zebrafish): nots

References
- Azuma T et al. Human gastric cathepsin E. Predicted sequence, localization to chromosome 1, and sequence homology with other aspartic proteinases. J Biol Chem 264:16748-53 (1989) PMID:2674141
- Zaidi N and Kalbacher H. Cathepsin E: a mini review. Biochem Biophys Res Commun 367:517-22 (2008) doi:10.1016/j.bbrc.2007.12.163
